Regulon: PrpR regulon
Species: Alcanivorax borkumensis SK2
Database: RegPrecise 3
Biological process: Methylcitrate utilization
Effector: 2-methylcitrate
Regulator family: GntR/Others
Regulator locus tag: ABO_1434
Regulog: PrpR - Oceanospirillales/Alteromonadales
Regulator type: Transcription factor
Regulation mode: repressor
Size: 6 genes in 1 operons
Method: comparative genomics reconstruction; positions are relative to the first gene's start codon

Regulated operons:
Operon prpR-prpB-prpC-acnD-prpF-prpD
  Sites: ATTGTCAACAAT at -86 (score 5.4); ATTGTCAACAAT at -23 (score 5.4)
  prpR (ABO_1434): Propionate catabolism transcriptional regulator, GntR family
  prpB (ABO_1433): Methylisocitrate lyase (EC 4.1.3.30)
  prpC (ABO_1432): 2-methylcitrate synthase (EC 2.3.3.5)
  acnD (ABO_1431): Aconitate hydratase, predicted 2-methylcitrate dehydratase FeS dependent (EC 4.2.1.79)
  prpF (ABO_1430): Aconitase accessory protein PrpF
  prpD (ABO_1429): 2-methylcitrate dehydratase (EC 4.2.1.79)
